Type: synthetic organic

Targets:
acyloxyacyl hydrolase [AOAH] (inhibitor, inhibition; pIC50 7.4; human; PMID 24997602)
Fatty acid amide hydrolase [FAAH] (inhibitor, inhibition; pIC50 8.7; human; PMID 19918051)
monoacylglycerol lipase [MGLL] (inhibitor, inhibition; pIC50 8.4; human; PMID 19918051)

Ligand: JZL195